Vi polysaccharide export protein VexE
KEGG ortholog K22917
Symbol: vexE

Modules:
  Salmonella enterica pathogenicity signature, Vi antigen (M00857)

Functional classification:
  KEGG Orthology (KO) > Not Included in Pathway or Brite > Unclassified: signaling and cellular processes > Transport

Cross-references:
  COG: COG0457 COG1560

References:
  Liston SD et al. Unique lipid anchor attaches Vi antigen capsule to the surface of Salmonella enterica serovar Typhi. Proc Natl Acad Sci U S A 113:6719-24 (2016) doi:10.1073/pnas.1524665113
  Hashimoto Y et al. Complete nucleotide sequence and molecular characterization of ViaB region encoding Vi antigen in Salmonella typhi. J Bacteriol 175:4456-65 (1993) PMID:8331073
